Mitochondrial DNA release activates innate immunity as a key factor in the onset and progression of atherosclerosis
Mitochondrial homeostasis: the central hub governing the progression of atherosclerosis. Hao Liu, et al. Precis Clin Med. 2026 Jun;9(2). PMC13070710, F3

Mitochondrial DNA release activates innate immunity as a key factor in the onset and progression of atherosclerosis. During the initiation and progression of atherosclerosis, mitochondrial damage represents a key event triggering a series of pathological responses, characterized by altered membrane permeability and metabolic disturbances. This damage lead to the release of mt-DAMPs, primarily including mtDNA and mitochondrial ROS (mtROS), which initiate cascading inflammatory responses by activating PRRs, thereby promoting atherosclerosis progression. Specifically, mtDNA can bind to TLR4 to activate NF-κB, inducing the release of IL-1β and tumor necrosis factor-α (TNF-α), which contribute to lipid accumulation and exacerbate endothelial injury. Concurrently, cytoplasmic mtDNA activates cGAS to generate cyclic GMP-AMP (cGAMP); cGAMP then binds to STING, inducing the production of type I interferon (IFN-I) and IL-6, which promote macrophage foam cell formation and plaque instability. mtROS and mtDNA can activate the NLRP3 (NOD-, LRR-, and pyrin domain-containing protein 3) inflammasome, leading to the release of IL-1β and IL-18, and triggering pyroptosis to amplify inflammation and drive atherosclerosis plaque accumulation. Cytoplasmic mtDNA also activates AIM2 to form inflammasomes, which recruit and activate caspase-1; activated caspase-1 cleaves pro-IL-1β to release mature IL-1β, thereby inducing pyroptosis and thinning the plaque fibrous cap. Collectively, the TLR4 pathway, cGAS–STING pathway, NLRP3 inflammasome, and AIM2 inflammasome act through their respective mechanisms to ultimately promote atherosclerosis plaque formation. The image was generated with full licensed BioRender.com

Candidate Homo sapiens genes, from OCR of the figure and alias matching: CGAS, TLR4, AIM2, NLRP3
